Pathway figure: A Potential Benefit of Albinism in Astyanax Cavefish: Downregulation of the oca2 Gene Increases Tyrosine and Catecholamine Levels as an Alternative to Melanin Synthesis
Paper: A Potential Benefit of Albinism in Astyanax Cavefish: Downregulation of the oca2 Gene Increases Tyrosine and Catecholamine Levels as an Alternative to Melanin Synthesis. Helena Bilandžija, et al. PLoS One. 2013;8(11):e80823. PMC3840000, F1
Candidate Homo sapiens genes, from OCR of the figure and alias matching: SLC24A5, DCT, TYRP1

Caption: The combined pathways begin with the essential amino acid L-phenylalanine, which is converted to L-tyrosine by phenylalanine hydroxylase. L-tyrosine is then converted to L-DOPA either in the catechoamine synthesis pathway (above) or the melanin synthesis pathway (below). The melanin synthesis pathway begins after transport of L-tyrosine into the melanosome (gray sphere) and involves several enzymes (blue boxes) and other gene products (orange boxes) coding for putative transporter proteins essential for melanin synthesis. In albino cavefish, a mutated oca2 gene (white box with XXX) affects the first step of the pathway prior to tyrosinase function and prevents melanin synthesis. The defect caused by oca2 loss of function can be rescued by exogenous L-DOPA (green box) []. Solid lines: steps that occur in surface fish and in cavefish after L-DOPA rescue of melanogenesis. Dashed lines: steps that are absent in cavefish.
